Olfr50 (MGI:MGI:1333746)
GO-CAM causal activity model. Organism: Mus musculus.

Annotated activities:
- Or1j21 has isoprenoid binding; input carvone [PMID 9875846]
- Or1j21 acts causally upstream of or within G protein-coupled receptor signaling pathway [PMID 14611657]
- Or1j21 acts causally upstream of or within sensory perception of smell [PMID 14611657]
- Or1j21 has olfactory receptor activity [PMID 14611657]
- Or1j21 has olfactory receptor activity; input carvone [PMID 9875846]
Other statements:
- Or1j21 (located in membrane) [PMID 14611657]